Organism: Bacillus subtilis 168
Source: SubtiWiki

Genes in order:
1. licB (BSU_38590): lichenan-specific PTS, EIIB component
2. licC (BSU_38580): lichenan-specific lichenan-specific PTS, EIIC component
3. licA (BSU_38570): lichenan-specific PTS, EIIA component
4. licH (BSU_38560): 6-phospho-beta-glucosidase

Repressed by: ccpA
Activated by: licR
Sigma factor: sigA

Operon: licB to licH operon
